L-Carbocisteine (cpd02336) in ModelSEED biochemistry

formula C5H8NO4S, charge -1, mass 178.0; SMILES [NH3+][C@H](CSCC(=O)[O-])C(=O)[O-]; InChIKey GBFLZEXEOZUWRN-GSVOUGTGSA-M

Synonyms: S-Carboxymethyl-L-cysteine; S-carboxymethyl-D-cysteine

KEGG C03727; MetaCyc S-CARBOXYMETHYL-D-CYSTEINE

Formed in:
- Thioglycolate + 3-Chloro-L-alanine <=> H+ + Cl- + L-Carbocisteine (rxn06551, EC 4.5.1.2, 4.5.1.5)
Consumed in:
- H+ + L-Carbocisteine => Thioglycolate + 3-Chloro-L-alanine (rxn02813, EC 4.5.1.5)